Regulon: ScrR regulon
Organism: Aeromonas hydrophila subsp. hydrophila ATCC 7966
Source: RegPrecise 3
Regulator type: Transcription factor
Regulation mode: repressor
Size: 5 genes in 2 operons
Method: comparative genomics reconstruction; positions are relative to the first gene's start codon
Biological process: Sucrose utilization
Effector: Sucrose-6-phosphate
Regulator family: LacI
Regulator locus tag: AHA_2977
Regulog: ScrR - Psychromonadaceae/Aeromonadales

Regulated operons:
- scrY. Sites: CAGCTGAAACGGTTTAGCTG at -108 (score 6.5); TAGCTAAATTGGTTTAGCTA at -77 (score 6.2). Genes: scrY (AHA_2981): Sucrose-specific outer membrane porin.
- scrK-scrA-scrB-scrR. Site: TGGCTAAAACGGTTTAGCTG at -66 (score 6.6). Genes: scrK (AHA_2980): Fructokinase (EC 2.7.1.4); scrA (AHA_2979): PTS system, sucrose-specific IIB component (EC 2.7.1.69) / PTS system, sucrose-specific IIC component (EC 2.7.1.69); scrB (AHA_2978): Sucrose-6-phosphate hydrolase (EC 3.2.1.26); scrR (AHA_2977): Sucrose operon repressor ScrR, LacI family.
